Enzyme: ABL1
Species: Rattus norvegicus
Database: iPTMnet
Note: the organism is that of the substrates

Substrates (phosphorylation sites) (3):
- Bcar1 (BCAR1 scaffold protein, Cas family member): Y347 (UniProt); PMID 7780740
- Stx17 (syntaxin 17): Y156 (UniProt); PMID 23006999
- Crk (CRK proto-oncogene, adaptor protein): Y221 (UniProt); PMID 12198159
